xanthosine
Sus scrofa, Comparative Toxicogenomics Database, MeSH C005893

Effects on cell and tissue processes:
- [deoxynivalenol affects regulation of cellular metabolic process] which results in decreased abundance of xanthosine, in Intestinal Mucosa, Cell Line (PMID 35307453)
- [deoxynivalenol affects xanthosine metabolic process] which affects the abundance of xanthosine, in Jejunum, Enterocytes, Cell Line (PMID 37257635)
